Coenzyme A biosynthesis in Burkholderia cenocepacia (strain HI2424)

Class: Cofactor biosynthesis

Sub-pathway: CoA from (R)-pantothenate
Step 1 of 5: Type III pantothenate kinase, gene coaX (Bcen2424_2905), UniProt A0KAX6, EC 2.7.1.33
  (R)-pantothenate + ATP = (R)-4'-phosphopantothenate + ADP + H(+) [RHEA:16373]
  Cofactors: NH4(+), K(+)
  Location: Cytoplasm
  Evidence for the pathway: by sequence model
Step 4 of 5: Phosphopantetheine adenylyltransferase, gene coaD (Bcen2424_2807), UniProt A0KAN0, EC 2.7.7.3
  (R)-4'-phosphopantetheine + ATP + H(+) = 3'-dephospho-CoA + diphosphate [RHEA:19801]
  Cofactors: Mg(2+)
  Location: Cytoplasm
  Function: Reversibly transfers an adenylyl group from ATP to 4'-phosphopantetheine, yielding dephospho-CoA (dPCoA) and pyrophosphate.
  Evidence for the pathway: by sequence model
